Caption: Eukaryotic cellular systems targeted by phytopathogenic type III secreted effectors (T3SEs). Bacterial phytopathogens use T3SEs (yellow boxes) to inhibit upstream signalling components such as targeting FLS2 for proteasome degradation (AvrPtoB), prevent the phosphorylation of BAK1 (AvrAC and AvrPto), or degrade BIK1 (HopAR1). In addition, phytopathogen T3SEs can inhibit the phosphorylation of downstream signalling components such as the MAPKKs (HopF2) and MAPKs (HopAI1). Two nuclear-localized T3SEs, AvrBs3 and XopD, bind to DNA and alter transcription in plant cells. Specifically, AvrBS3 is a transcription activator that binds to the UPA box of its target genes. XopD represses the activities of a eukaryotic transcription factor, MYB30, which consequently suppresses the transcription of plant immune response genes. HopU1 targets RNA-binding proteins such as AtGRP7, which alters RNA processing in the plant host. HopM1 targets a plant ARF–GEF (AtMIN7) for degradation by the proteasome and consequently inhibit the secretory pathway. HopZ1a is the first bacterial phytopathogen T3SE shown to bind to plant tubulin and causes microtubule destruction. In addition, HopZ1a inhibits the plant secretory pathway. Lastly, the HopAR1-elicited plant immune response requires an actin regulator, ADF4. However, the link between HopAR1 and ADF4 or HopAR1 and actin is currently unclear.
Paper: Phytopathogen type III effectors as probes of biological systems. Amy Huei-Yi Lee, et al. Microb Biotechnol. 2013 May;6(3):230-240. PMC3815918, F1
Pathway figure: Eukaryotic cellular systems targeted by phytopathogenic type III secreted effectors (T3SEs)
